Identification of Interleukin-1-Beta Inhibitors in Gouty Arthritis Using an Integrated Approach Based on Network Pharmacology, Molecular Docking, and Cell Experiments
Identification of Interleukin-1-Beta Inhibitors in Gouty Arthritis Using an Integrated Approach Based on Network Pharmacology, Molecular Docking, and Cell Experiments. Liying Zeng, et al. Evid Based Complement Alternat Med. 2022;2022:2322417. PMC9526673, F7

The TNF signaling pathway of potential targets of TFDC in GA. Arrows indicate upstream and downstream relationships between targets. The red color represents TFDC-related targets in the network.

Possible Mus musculus genes, matched automatically to the figure's text: te, Ng, ba, tch, tp, Apo, Os, Th, sal
